Organism: Salinibacter ruber (strain DSM 13855 / M31)

Sub-pathway: UMP from uracil
Step 1 of 1: Uracil phosphoribosyltransferase, gene upp (SRU_1287), UniProt Q2S320, EC 2.4.2.9
  UMP + diphosphate = 5-phospho-alpha-D-ribose 1-diphosphate + uracil [RHEA:13017]
  Cofactors: Mg(2+)
  Regulation: Allosterically activated by GTP.
  Function: Catalyzes the conversion of uracil and 5-phospho-alpha-D-ribose 1-diphosphate (PRPP) to UMP and diphosphate.
  Evidence for the pathway: by sequence model

Pathway: UMP biosynthesis via salvage pathway (pyrimidine metabolism) in Salinibacter ruber (strain DSM 13855 / M31).
